cholestane-3,5,6-triol
Homo sapiens, Comparative Toxicogenomics Database, MeSH C000474

Effects on cell and tissue processes:
- cholestane-3,5,6-triol results in increased apoptotic process, in Urinary Bladder, Cell Line (PMID 25845326)
- cholestane-3,5,6-triol results in increased reactive oxygen species biosynthetic process, in Urinary Bladder, Cell Line (PMID 25845326)
